Organism: Homo sapiens

Receptors in cell-cell communication lists:
[this ligand] (Protocadherin gamma-A6): listed by CellChatDB v2, ConnectomeDB2025; PCDH signalling; cell-cell contact; inferred from the human pair; PMID 35253643, 32694982, 25171406

Ligand: PCDHGA6
Protein name: Protocadherin gamma-A6